Organism: Homo sapiens
Source: CollecTRI2 (part 2 of 4)
Regulator class: DNA-binding transcription factor
Content: signed links from curated resources and from text mining of abstracts (ExTRI2); counts in brackets are statements of an increase or a decrease

Activated targets, continued:
- PDPK1: ExTRI2; PMID 35101458
- CEACAM3: ExTRI2; PMID 31850706
- ROBO4: ExTRI2 (6 up, 0 down); PMID 26066603, 31094072, 31933855
- PRKAB1 (protein kinase AMP-activated non-catalytic subunit beta 1): ExTRI2 (2 up, 0 down); PMID 35151640, 19830459
- MED30: ExTRI2; PMID 32705436
- HSPB1: ExTRI2 (4 up, 0 down); PMID 15728570, 24903273
- ID2: ExTRI2, TFactS, DoRothEA_A (4 up, 0 down); PMID 11955624, 35775482, 15252039
- TP53: ExTRI2, TFactS, GEREDB, NTNU Curated, DoRothEA_A (44 up, 23 down); PMID 12542982, 15629713, 20706634, 11696352, 10469629, 17236590, 17390008, 15170665 and 53 more
- SLC16A3: ExTRI2 (18 up, 0 down); PMID 22426323, 24375723, 16862226, 16452478, 24366912, 27134166, 27536856, 27623078 and 18 more
- AGT: ExTRI2, NTNU Curated, DoRothEA_A (9 up, 0 down); PMID 19211927, 28973481, 21952510, 36427673
- ATAD2: ExTRI2 (3 up, 0 down); PMID 31959473, 35672694
- PRDM16: ExTRI2; PMID 34569703
- HNF4A: ExTRI2 (2 up, 1 down); PMID 37875229, 9027736, 27355368
- NT5E (5'-nucleotidase ecto): ExTRI2, TRRUST, SIGNOR, DoRothEA_A (24 up, 1 down); PMID 12370277, 31930569, 32450615, 37242466, 34650224, 28680754, 31135072, 19149741 and 11 more
- SNHG1: ExTRI2; PMID 34003544
- HEY2: ExTRI2 (2 up, 0 down); PMID 17045587, 25734817
- ASPH: ExTRI2 (2 up, 0 down); PMID 21150341, 29204305
- MIR182: ExTRI2 (3 up, 0 down); PMID 38062424, 33980319
- MAPK1: ExTRI2 (2 up, 0 down); PMID 35900938, 16053510
- METTL16: ExTRI2; PMID 38089592
- NOTCH1: ExTRI2 (10 up, 0 down); PMID 30809937, 29393429, 33844448, 27840976, 33015064, 25734817, 28526405, 20844947 and 5 more
- GATA1: ExTRI2, NTNU Curated, Pavlidis2021 (8 up, 0 down); PMID 22050843, 27485543, 31930127
- SNCA: ExTRI2; PMID 37517547
- BBC3 (BCL2 binding component 3): ExTRI2; PMID 19410601, 25089199, 35628182
- PDS5B (PDS5 cohesin associated factor B): ExTRI2; PMID 37589417
- MIR26A1: ExTRI2; PMID 34123772, 30425242
- SOD2: ExTRI2 (6 up, 4 down); PMID 23611775, 27197253, 31905813, 32848792, 17066447, 33345622, 37981699, 23958427 and 2 more
- PPP1R3C: ExTRI2, TRRUST, DoRothEA_A; PMID 20888814, 19828020, 21447827
- SNAI2: ExTRI2 (15 up, 1 down); PMID 23142284, 20509143, 24035721, 28012234, 30396950, 20369697, 36589681, 26370982 and 6 more
- ORAI2: ExTRI2 (2 up, 0 down); PMID 29188077
- KDM5C (lysine demethylase 5C): SIGNOR (2 up, 0 down); PMID 32938217
- SUV39H1: ExTRI2; PMID 22016813
- KRT14: ExTRI2; PMID 22225988
- ALDOB: ExTRI2; PMID 32733884
- ENO1: ExTRI2, TRRUST, TFactS, GOA, DoRothEA_A (13 up, 1 down); PMID 8955077, 15459207, 19828020, 9748288, 33968941, 33060856, 20942926, 20039079 and 12 more
- ACO1: ExTRI2; PMID 27766034, 16787915, 21360641, 30415773
- CUL4B: ExTRI2; PMID 34026424
- CNP: ExTRI2; PMID 28230075
- CYP19A1: ExTRI2, Pavlidis2021 (11 up, 1 down); PMID 23566437, 35593921, 27467582, 25496461, 29104286, 30409902, 27875786
- UBE2K: ExTRI2 (2 up, 0 down); PMID 37003132
- FTCD: ExTRI2; PMID 24686083
- MAPKAPK5: ExTRI2; PMID 33596983
- PHLPP1: ExTRI2; PMID 24061475
- HPSE: ExTRI2 (2 up, 0 down); PMID 35980070
- EP300: ExTRI2 (2 up, 0 down); PMID 37141241, 16270297
- CD82: ExTRI2 (2 up, 0 down); PMID 20123085, 21382346
- RYR2: ExTRI2; PMID 20116384
- HORMAD1: ExTRI2; PMID 35907977
- GJA1: ExTRI2 (5 up, 1 down); PMID 36094838, 34698450, 26221040
- PLD2: ExTRI2 (4 up, 0 down); PMID 25432699, 32205175
- TNF: ExTRI2, GEREDB (36 up, 7 down); PMID 15925386, 17548584, 16007254, 17451682, 34829944, 31623681, 23085511, 26066979 and 36 more
- RAB11A: ExTRI2; PMID 29257314
- YTHDF1: ExTRI2 (4 up, 0 down); PMID 33619246, 37614036, 36841889, 36244321, 35319018
- FLT4: ExTRI2 (9 up, 1 down); PMID 21666710, 30431105, 36284647, 35920192, 26046764, 27982675, 30381665
- MIR382: ExTRI2; PMID 24914051
- MNX1: ExTRI2; PMID 36226248
- AGR2: ExTRI2; PMID 32322663, 23712868
- ST13: ExTRI2; PMID 26841045
- SHH: ExTRI2 (8 up, 0 down); PMID 25502463, 29535824, 23633488, 31334441, 31634481
- NLRP12: ExTRI2; PMID 32295623
- SNORA73A: ExTRI2; PMID 37544247
- OAS2 (2'-5'-oligoadenylate synthetase 2): ExTRI2; PMID 18606657
- MAP3K7 (mitogen-activated protein kinase kinase kinase 7): ExTRI2 (4 up, 0 down); PMID 30854566, 37488049, 32820312
- DLL1: ExTRI2 (2 up, 0 down); PMID 25734817, 28520516
- LDHA: ExTRI2, TRRUST, TFactS, NTNU Curated, Pavlidis2021, DoRothEA_A (57 up, 4 down); PMID 8955077, 8089148, 15794924, 9632793, 19828020, 9748288, 27261617, 34873490 and 100 more
- TDRD3: ExTRI2; PMID 36418471
- CPA4: ExTRI2 (3 up, 0 down); PMID 33203807
- EDNRB: ExTRI2, TRRUST, DoRothEA_A (11 up, 0 down); PMID 19783678, 18411415, 32840299
- HMMR-AS1: ExTRI2; PMID 35179300
- RBBP7: ExTRI2 (2 up, 0 down); PMID 35538026
- BIRC5: ExTRI2, NTNU Curated, DoRothEA_A (18 up, 4 down); PMID 19245702, 16847054, 22925504, 23732337, 24022164, 24165223, 25400763, 37728702
- PRDM1 (PR/SET domain 1): ExTRI2; PMID 34305618
- CSRP2: ExTRI2 (2 up, 0 down); PMID 29976963
- TNFSF13B: ExTRI2, CytReg (5 up, 0 down); PMID 28383556
- KCNMB1: ExTRI2 (2 up, 0 down); PMID 22114151
- PRKAA1: ExTRI2 (2 up, 1 down); PMID 34268656, 26136559, 33819917, 32382009
- NUMB: ExTRI2; PMID 33486098
- CCN2: ExTRI2, TRRUST, TFactS, Pavlidis2021, DoRothEA_A (26 up, 5 down); PMID 17034590, 15315937, 21673687, 19118548, 28478800, 19549692, 20467099, 27678081 and 19 more
- ABCB5 (ATP binding cassette subfamily B member 5): ExTRI2; PMID 31088908
- MAP1LC3A: ExTRI2 (10 up, 3 down); PMID 29724989, 28586054, 25485521, 31175269, 30203298, 34590461, 24990154, 28817179 and 4 more
- PLAU: ExTRI2, TRRUST, NTNU Curated (5 up, 0 down); PMID 14567996, 19490965, 19074827, 28712397, 31251468, 25687381
- TKT: ExTRI2; PMID 20228846
- ABCG1: ExTRI2; PMID 36328287
- GAPLINC: ExTRI2 (4 up, 0 down); PMID 27729869, 31589383
- PLOD2: ExTRI2 (9 up, 0 down); PMID 28423580, 38008826, 23906982, 23423382, 29072684, 37586148, 23378577, 29603227 and 5 more
- PRNP: ExTRI2, NTNU Curated (3 up, 0 down); PMID 23131565, 22036844, 25742790, 28901450, 28759037, 33276687, 33896033
- ESRRA: ExTRI2; PMID 30153269
- RGCC: ExTRI2, GOA (3 up, 0 down); PMID 19652095, 28810656
- CXCR2 (C-X-C motif chemokine receptor 2): ExTRI2, GEREDB, Pavlidis2021 (5 up, 0 down); PMID 17533374, 33345622, 33241954
- CLDN1: ExTRI2; PMID 34276052, 31264974, 28055967, 25904334
- ABCC9: GEREDB; PMID 20212266
- DUSP18: ExTRI2 (2 up, 0 down); PMID 35841693
- IL17A: ExTRI2 (8 up, 0 down); PMID 28338984, 30946009, 30043119, 33504619, 26558536, 37143325, 30150897, 36848821 and 2 more
- APBA3: ExTRI2; PMID 36831085
- ACAN: ExTRI2 (11 up, 1 down); PMID 28526405, 32028724, 34214783, 17442734, 12665562, 19790048, 27521280, 34768786 and 6 more
- HECTD2 (HECT domain E3 ubiquitin protein ligase 2): ExTRI2 (2 up, 0 down); PMID 35004677
- ZDHHC7: ExTRI2; PMID 38051779
- ATR: ExTRI2; PMID 23454212
- HGF (hepatocyte growth factor): ExTRI2 (9 up, 1 down); PMID 18979225, 16543637, 27446390, 18619649, 25339500, 36371988, 29717265
- CD24: ExTRI2 (3 up, 0 down); PMID 22926560, 31213919
- NUSAP1: ExTRI2 (2 up, 0 down); PMID 34322597
- RRAGB: ExTRI2; PMID 35739524
- GAST: ExTRI2 (2 up, 0 down); PMID 24998603, 22593272
- MYL11: ExTRI2; PMID 20116384
- MMP2: ExTRI2, TRRUST, GEREDB (74 up, 8 down); PMID 17335808, 17332917, 18570733, 19285046, 19950212, 17357815, 16956360, 10712429 and 70 more
- CXCL6: ExTRI2, CytReg (4 up, 1 down); PMID 25323032, 33241954
- ETV2: ExTRI2 (2 up, 0 down); PMID 28781077
- FTMT: ExTRI2 (3 up, 1 down); PMID 29402144, 32975364, 27599360
- ENO2: ExTRI2, DoRothEA_A; PMID 19828020, 36915998, 36069225, 29641463
- RACGAP1 (Rac GTPase activating protein 1): ExTRI2; PMID 37772389
- HS2ST1: GEREDB; PMID 11956326
- CCNE1: ExTRI2 (2 up, 0 down); PMID 34820505
- COX4I2: ExTRI2, DoRothEA_A (2 up, 0 down); PMID 33672589, 17418790, 29991768
- NR0B2: ExTRI2; PMID 21613300
- ATG2A: ExTRI2; PMID 36244321
- HEY1 (hes related family bHLH transcription factor with YRPW motif 1): ExTRI2, DoRothEA_A (5 up, 0 down); PMID 20010940, 17045587, 34647690, 36231088, 33015064, 25734817
- PRRT2: ExTRI2; PMID 22935106
- ENTPD3: ExTRI2; PMID 34218253
- UPK1A: ExTRI2 (3 up, 0 down); PMID 33046996, 33273139
- GPR68: ExTRI2; PMID 28174749
- PRKAA2: ExTRI2 (2 up, 0 down); PMID 28424584, 37986153
- MYOD1: ExTRI2; PMID 28188178
- PFKP: ExTRI2, DoRothEA_A (4 up, 0 down); PMID 22406979, 16862226, 31241439, 34367973, 36536346, 16051672
- PDGFC: ExTRI2 (2 up, 0 down); PMID 21843314, 31921932
- MTA3: ExTRI2; PMID 22016813
- GLI1: ExTRI2 (3 up, 0 down); PMID 29237157, 36285283, 35603730, 24513179
- SOX1 (SRY-box transcription factor 1): ExTRI2 (3 up, 0 down); PMID 24236637
- VIM: ExTRI2, TRRUST, GEREDB (28 up, 2 down); PMID 22295844, 16956360, 35408505, 25501705, 29250173, 29741670, 12615733, 28653891 and 30 more
- TRPV1 (transient receptor potential cation channel subfamily V member 1): ExTRI2; PMID 21376466
- ASNS: ExTRI2; PMID 35726553, 25713290
- PDK1: ExTRI2, SIGNOR, GEREDB (70 up, 4 down); PMID 16517405, 17855495, 18269201, 19657231, 35411937, 26059435, 24561986, 36004695 and 90 more
- YAP1: ExTRI2 (7 up, 3 down); PMID 35664561, 30320354, 31617641, 32894161, 36817050, 32799744, 29149457, 37257765 and 1 more
- BSG: ExTRI2 (8 up, 0 down); PMID 26458866, 33967078, 37016434, 24090196, 22678117, 26356761, 26925795, 36595342 and 3 more
- ANGPTL8: ExTRI2; PMID 33684391
- SLC9A1: ExTRI2, GEREDB (3 up, 0 down); PMID 16766575, 27035646, 21185840, 24862279
- IGF1R: ExTRI2 (2 up, 0 down); PMID 19016246, 25446090, 29051733
- PYGL: ExTRI2; PMID 37063425, 34870329
- IKBKB: ExTRI2; PMID 26450901
- AK6: ExTRI2 (2 up, 0 down); PMID 32830518, 33300073
- CXCL3: ExTRI2 (10 up, 2 down); PMID 34978927, 26483345, 23935964, 25143000, 26215820, 21946855, 24401612
- RAB25: ExTRI2; PMID 26967059
- OLR1: ExTRI2; PMID 34829944, 37268943
- HES1: ExTRI2, Pavlidis2021 (13 up, 3 down); PMID 28602625, 20010940, 22308296, 32276221, 28526405, 34647690, 25734817, 33569384 and 3 more
- LRRK2: ExTRI2 (2 up, 0 down); PMID 30420654
- CDKN1A: ExTRI2, NTNU Curated, DoRothEA_A (35 up, 14 down); PMID 15071503, 15190211, 20043814, 21362093, 10559391, 18166158, 15170665, 24984035 and 41 more
- TNFRSF9: ExTRI2 (3 up, 0 down); PMID 22719018, 22787088
- NR1I2: ExTRI2; PMID 37457130
- IL13RA1: ExTRI2; PMID 20880076
- AP2B1: ExTRI2 (4 up, 0 down); PMID 19592460, 28973481, 34779768, 34684070
- STIL: ExTRI2; PMID 35365182
- CA12: ExTRI2 (6 up, 0 down); PMID 26901836, 35362482, 26762407, 25866226, 35362480, 19291313, 23597945
- ABCC2 (ATP binding cassette subfamily C member 2): ExTRI2; PMID 31402373
- CD40: ExTRI2; PMID 34103524
- PYCARD: ExTRI2; PMID 21479491
- PSMD4: ExTRI2 (2 up, 0 down); PMID 33110365, 30673593, 27033953
- ROR2: ExTRI2; PMID 20185829, 37965571
- ALB: ExTRI2 (2 up, 1 down); PMID 30233722, 27485543, 35520392, 36496994
- NLRP1: ExTRI2; PMID 37245530
- KDM2A: ExTRI2, SIGNOR (3 up, 0 down); PMID 32938217, 28304334
- LGALS3: ExTRI2 (7 up, 1 down); PMID 17592963, 33065093, 29254179, 25369297, 33672199, 34199986, 27242966, 35194735
- IL18RAP: ExTRI2 (2 up, 0 down); PMID 38163085
- ANGPTL2: ExTRI2 (3 up, 0 down); PMID 34974813, 31737187
- DNM1L: ExTRI2 (4 up, 0 down); PMID 24899388, 31911790, 22511751, 28590414
- LTA (lymphotoxin alpha): ExTRI2; PMID 31863220
- CXCL10: ExTRI2; PMID 26891076, 18606657
- PPIA: ExTRI2, DoRothEA_A (2 up, 1 down); PMID 24662981, 37016434, 32185224
- CD99: ExTRI2 (2 up, 0 down); PMID 33959221
- MKNK1: ExTRI2; PMID 34115574
- PADI2: ExTRI2; PMID 29484680
- ETS1: ExTRI2, DoRothEA_A (6 up, 1 down); PMID 11708773, 34136678, 18590436, 21081489, 21840307, 31055616, 28236660
- TIMP1 (TIMP metallopeptidase inhibitor 1): ExTRI2, TFactS, DoRothEA_A (9 up, 1 down); PMID 10334664, 16711028, 37230438, 30828970, 36937028, 22377232, 11115069, 15048879 and 5 more
- CD274: ExTRI2, SIGNOR, Pavlidis2021 (59 up, 6 down); PMID 27141364, 24778419, 36924563, 36115646, 31616157, 30844110, 35805974, 35954195 and 50 more
- ATG5: ExTRI2 (7 up, 0 down); PMID 31700698, 26867977, 25485521, 37283234, 36244321
- SLC27A6: ExTRI2; PMID 31152847
- POMC (proopiomelanocortin): ExTRI2 (3 up, 0 down); PMID 14729605, 28292966
- NEDD4: ExTRI2; PMID 27800505
- POLM: ExTRI2, GEREDB; PMID 17056006
- TCF7: ExTRI2; PMID 35027586
- PAX7: ExTRI2 (2 up, 0 down); PMID 30970214, 35806119
- NFIL3: ExTRI2; PMID 36620217
- SYT17: ExTRI2; PMID 30922078
- PLK4: ExTRI2 (3 up, 0 down); PMID 34933912, 32039498
- SREBF1: ExTRI2 (5 up, 1 down); PMID 32088721, 28594405, 30914315, 21896344, 34648812, 31301538, 18281474, 35894143 and 1 more
- ANKZF1: ExTRI2; PMID 37158785
- VTCN1: ExTRI2, Pavlidis2021 (5 up, 0 down); PMID 25725157, 33410766
- ITGB3: ExTRI2 (2 up, 0 down); PMID 18342368, 28418174
- RPSA: ExTRI2 (5 up, 0 down); PMID 19123465, 20491781, 19998339
- TIE1 (tyrosine kinase with immunoglobulin like and EGF like domains 1): ExTRI2 (2 up, 0 down); PMID 33461544, 29593228
- NEK8: ExTRI2; PMID 25451921
- PPFIA4: ExTRI2, NTNU Curated (4 up, 0 down); PMID 20599943, 37596446, 36226248
- FASN: ExTRI2, NTNU Curated (10 up, 2 down); PMID 18281474, 28594405, 25825864, 30914315, 26112000, 34648812, 35008683, 21692239 and 2 more
- EFNA1: ExTRI2 (2 up, 0 down); PMID 31686863, 27027353
- TPI1: ExTRI2 (2 up, 1 down); PMID 35111160, 31055616, 18813785
- KDM6B: ExTRI2, SIGNOR (13 up, 0 down); PMID 32938217, 6553050, 24552709, 32277055, 7208653, 27114850, 33784295, 25520177
- HOXB5: ExTRI2; PMID 33897880
- GPX4: ExTRI2 (4 up, 1 down); PMID 36817050, 35597117, 32051732, 37324938
- SMAD4: ExTRI2, GEREDB (4 up, 0 down); PMID 21055290, 19603255, 22006794, 29423039
- PHGDH: ExTRI2; PMID 38098117
- KDM4A: ExTRI2; PMID 25558831
- TGFA: ExTRI2; PMID 18619649, 31607301, 33867843
- MCUB: ExTRI2; PMID 28754121
- LINC00674: ExTRI2; PMID 36118523
- STS (steroid sulfatase): ExTRI2; PMID 35101458
- PLAT: ExTRI2 (2 up, 0 down); PMID 32627929
- MTFR2: ExTRI2; PMID 31740625
- LEPR (leptin receptor): ExTRI2 (5 up, 0 down); PMID 25130171, 17404022
- EGR1: ExTRI2 (4 up, 1 down); PMID 31140714, 26988763, 22308296, 25156364, 27169932, 21046459
- CCL7: ExTRI2 (3 up, 0 down); PMID 31320613, 35177192
- UGT1A6: ExTRI2; PMID 20854796
- SEMA4A: ExTRI2; PMID 30270262
- SEMA6A: ExTRI2; PMID 26621751
- MAGED2: ExTRI2; PMID 36359819
- CEBPB: ExTRI2 (2 up, 2 down); PMID 30587688, 31767145, 35953814
- ANXA2: ExTRI2; PMID 28857429
- TFRC: ExTRI2, TRRUST, TFactS, GEREDB, NTNU Curated, DoRothEA_A (22 up, 3 down); PMID 10446187, 10446188, 13679021, 18519569, 23160040, 10518614, 37647427, 15985433 and 12 more
- STOML2: ExTRI2; PMID 33446239
- ATG4B: ExTRI2 (5 up, 0 down); PMID 32432742
- LTBP2: ExTRI2 (3 up, 0 down); PMID 37382472
- SNAI1: ExTRI2, NTNU Curated (32 up, 4 down); PMID 23496980, 23979441, 26520789, 27456656, 35408505, 23142284, 30392315, 23185316 and 32 more
- DEFB1: ExTRI2 (3 up, 0 down); PMID 23462909
- FAM120C: ExTRI2; PMID 12767996
- TLR6: ExTRI2, TRRUST, DoRothEA_A (3 up, 0 down); PMID 18159247, 25604476
- CD83: ExTRI2; PMID 21932134
- AGTR1: ExTRI2, TRRUST (3 up, 0 down); PMID 15718424, 28973481, 36427673, 34403364
- MTDH: ExTRI2 (5 up, 1 down); PMID 28401704, 28415624, 21084864, 23243443
- LHCGR: ExTRI2 (2 up, 0 down); PMID 14982927, 36620217
- MIR646: ExTRI2 (2 up, 0 down); PMID 29343850
- ALOX15: ExTRI2 (2 up, 0 down); PMID 22982617
- GSDMD: ExTRI2 (2 up, 1 down); PMID 35807771, 34166779, 32295623
- MFF: ExTRI2 (2 up, 0 down); PMID 34460078
- AGER: ExTRI2 (7 up, 0 down); PMID 17942394, 29258824, 21642357, 23408731, 24286852, 25341034
- DNMT1: ExTRI2; PMID 32216531
- ERRFI1: ExTRI2, DoRothEA_A; PMID 21447827, 15598879
- EGLN3: ExTRI2, TRRUST, Pavlidis2021, DoRothEA_A (11 up, 5 down); PMID 15156561, 15823097, 19828020, 28054119, 29667230, 15104534, 23935964, 24067973 and 12 more
- ZEB2: ExTRI2 (5 up, 0 down); PMID 30238984, 23185316, 31784544, 27470974, 19424592, 16510593
- UST: ExTRI2; PMID 22135748
- DLL4: ExTRI2, TFactS (12 up, 0 down); PMID 16204037, 30052311, 17045587, 26802079, 26828208, 35765115, 34869643, 28520516
- SERPINB1: ExTRI2 (3 up, 0 down); PMID 32717567
- ANKRD37: ExTRI2, IntAct, DoRothEA_A; PMID 23746844, 19828020, 19491311, 32679233
- TMPRSS6: ExTRI2; PMID 22628316, 20966077, 33513852
- HMGN5: ExTRI2 (2 up, 0 down); PMID 31930127
- AGPAT2: ExTRI2 (4 up, 0 down); PMID 29908837
- CTNNB1 (catenin beta 1): ExTRI2 (26 up, 10 down); PMID 36575343, 35915851, 26273518, 35600978, 18593917, 27840971, 21705075, 35796020 and 26 more
- IL1RN: ExTRI2 (4 up, 0 down); PMID 36304082
- NEDD9: ExTRI2, GEREDB, NTNU Curated (4 up, 0 down); PMID 20442290, 33523764
- CD300A: ExTRI2 (3 up, 0 down); PMID 23346884, 24131792
- CRTAP: ExTRI2; PMID 35520392
- LINC00511: ExTRI2 (2 up, 0 down); PMID 32092829
- IL15: ExTRI2; PMID 26604208
- CAPG (capping actin protein, gelsolin like): ExTRI2, HTRI, GEREDB (4 up, 0 down); PMID 19637235, 19188659
- ATP13A2: ExTRI2, Pavlidis2021 (2 up, 0 down); PMID 22288903, 26818499
- MGARP: ExTRI2 (4 up, 0 down); PMID 20016276, 19528298
- GPBAR1: ExTRI2; PMID 30181898
- SLC8A1: ExTRI2, NTNU Curated (5 up, 0 down); PMID 21613675, 37154033, 23224876, 21293012
- ACKR3: ExTRI2, GEREDB (6 up, 2 down); PMID 20869949, 36685431, 19352387, 24629239, 24970694
- BMAL1: ExTRI2; PMID 25591621
- RRM1: ExTRI2; PMID 29098031
- CDCP1 (CUB domain containing protein 1): ExTRI2; PMID 21233420
- IRAK3: ExTRI2; PMID 37047205, 32154744
- PLXNB3: ExTRI2; PMID 37768037, 36857181
- CHRDL1: ExTRI2; PMID 18587495
- NPHP3: ExTRI2; PMID 36498831
- UBE2M: ExTRI2; PMID 29932898
- RARB: ExTRI2 (4 up, 0 down); PMID 21554977, 22964004
- SOCS1: ExTRI2, TRRUST, DoRothEA_A (3 up, 0 down); PMID 20003295
- MYLK: ExTRI2 (7 up, 0 down); PMID 24081113, 30897868, 24147016, 28627341
- AURKA (aurora kinase A): ExTRI2, HTRI, NTNU Curated, DoRothEA_A (6 up, 5 down); PMID 19828020, 18562694, 23966163, 23925655, 25313256, 32039498
- PLAUR: ExTRI2, GEREDB, DoRothEA_A (13 up, 0 down); PMID 17335808, 17357815, 16956360, 34858489, 26718775, 12615733, 35785760, 18619649 and 6 more
- MIR204: ExTRI2; PMID 26350953
- IL9: ExTRI2; PMID 31164892, 36154925
- SLC31A1: ExTRI2; PMID 24614111
- OSBPL3: ExTRI2 (3 up, 0 down); PMID 32709922, 36323664
- APLNR: ExTRI2 (5 up, 0 down); PMID 26436483, 25736405, 26018184, 28962638, 26676468
- MIR210: ExTRI2, GEREDB (45 up, 2 down); PMID 20308562, 19782034, 18539147, 20886369, 25385144, 23688833, 26239498, 23902947 and 52 more
- ACTL6A (actin like 6A): ExTRI2; PMID 32112486
- NR1H3: ExTRI2 (2 up, 0 down); PMID 35151242, 32962341, 27829662
- ANGPT2: ExTRI2, GEREDB, NTNU Curated, DoRothEA_A (17 up, 2 down); PMID 16338068, 12958144, 19491109, 33256280, 26092770, 34815366, 18720385, 29593228 and 18 more
- KDM3B (lysine demethylase 3B): ExTRI2; PMID 25558831
- BDNF: ExTRI2 (6 up, 0 down); PMID 33625674, 37783915, 26242172, 30414229, 24462831, 36499215
- ESR2: ExTRI2, GEREDB (8 up, 0 down); PMID 19303878, 22482968, 29394091
- PTK2: ExTRI2 (2 up, 0 down); PMID 16149050, 27495308, 30837678
- TNFAIP6: ExTRI2; PMID 21843314
- CDKN1B: ExTRI2, GEREDB, DoRothEA_A (12 up, 1 down); PMID 20138114, 19342889, 19940121, 26920732, 28552779, 12482987, 28114271, 21147209 and 3 more
- MDM2: ExTRI2; PMID 27708244, 19223463
- NKX2-5: ExTRI2, GEREDB (4 up, 0 down); PMID 21055290, 19603255, 22006794, 20116384, 23619295
- PFKL: ExTRI2, TFactS, DoRothEA_A (6 up, 0 down); PMID 8089148, 31499711, 19689405, 30548595, 32436837
- MIR23A: ExTRI2; PMID 30551896
- YY1: ExTRI2 (2 up, 0 down); PMID 35163649, 37941005
- ITGAM: ExTRI2, NTNU Curated (5 up, 0 down); PMID 15902299, 31063937
- DTX1: ExTRI2; PMID 19293180
- RIOK3: ExTRI2; PMID 25486436
- WWTR1: ExTRI2; PMID 25587023
- DLK1: ExTRI2; PMID 29138005
- TREM1: ExTRI2; PMID 30810243
- LGMN: ExTRI2 (2 up, 0 down); PMID 37858339, 35413115
- CDKN2B-AS1: ExTRI2 (4 up, 0 down); PMID 27688736, 28588425
- MIF: ExTRI2, TRRUST, GEREDB, DoRothEA_A (33 up, 2 down); PMID 20727156, 16854377, 20606117, 17998063, 19828020, 37334735, 32885302, 36496973 and 22 more
- PTGER1: ExTRI2 (3 up, 0 down); PMID 19277991
- MLKL: ExTRI2; PMID 34358966
- TWIST1: ExTRI2, TRRUST, NTNU Curated, DoRothEA_A (43 up, 6 down); PMID 23623921, 21931630, 26520789, 26446630, 30938209, 24435707, 19279556, 18635960 and 36 more
- UCN2: ExTRI2; PMID 20616367
- ARTN: ExTRI2; PMID 26675549
- ZEB1: ExTRI2 (14 up, 1 down); PMID 29741670, 29467870, 34188701, 26057751, 23185316, 32996684, 38154967, 28214851 and 8 more
- CIRBP: ExTRI2; PMID 15075239
- NODAL: ExTRI2; PMID 22031289
- FGF11: ExTRI2 (4 up, 0 down); PMID 28097375, 26323829, 37525667
- FGFRL1: ExTRI2; PMID 29675438
- HCG15: ExTRI2; PMID 35427894
- HMGCR: ExTRI2, DoRothEA_A; PMID 18459144
- CDC20: ExTRI2; PMID 37215573
- PPARA: ExTRI2, TRRUST (7 up, 4 down); PMID 14521756, 11390509, 14733792, 12099716, 23476056, 31932578, 32962341, 37006237
- HES6: ExTRI2 (2 up, 0 down); PMID 20609350, 21037926, 25734817
- TGFB3: ExTRI2, TRRUST, TFactS, CytReg, NTNU Curated, DoRothEA_A (14 up, 1 down); PMID 16611863, 10831118, 15155569, 17437048, 24661914, 11978059, 17525282, 10712429 and 4 more
- STC2: ExTRI2, IntAct, SIGNOR, NTNU Curated, DoRothEA_A (12 up, 0 down); PMID 23746844, 18394600, 19828020, 20619259, 19786016, 12885785, 35796937
- GCLM: ExTRI2; PMID 26229077
- ITGB1: ExTRI2, DoRothEA_A (5 up, 0 down); PMID 27004522, 28213554, 16628086, 22193962, 26731748
- ICAM1: ExTRI2 (8 up, 3 down); PMID 31059002, 22915031, 32726647, 16818815, 21360191, 36480422, 20574001, 31474872 and 1 more
- ABCB1: ExTRI2, TRRUST, TFactS, SIGNOR, DoRothEA_A (58 up, 6 down); PMID 12067980, 17452336, 28509582, 16516853, 22946104, 19128456, 31634239, 31088908 and 50 more
- IFNG: ExTRI2 (8 up, 5 down); PMID 26084024, 19234213, 19251587, 19127065, 35306280, 24010824, 30813930
- LINC01132: ExTRI2; PMID 29860315
- PIM2: ExTRI2 (3 up, 0 down); PMID 24505470, 33793061
- UBC: ExTRI2; PMID 29352658
- EIF5A2 (eukaryotic translation initiation factor 5A2): ExTRI2; PMID 35931669
- RGS5: ExTRI2 (2 up, 0 down); PMID 19564336
- LOXL2: ExTRI2 (8 up, 1 down); PMID 29741670, 28449718, 20620220, 20026874, 28257048, 32964626, 28965583, 24278285 and 1 more
- CCR2: ExTRI2 (2 up, 0 down); PMID 20035082, 29258824
- ISM1: ExTRI2 (2 up, 0 down); PMID 34469202
- RSAD2: ExTRI2 (4 up, 0 down); PMID 36519538, 36227691, 18606657
- GGT1: ExTRI2; PMID 33588913, 37217526
- CNPY2 (canopy FGF signaling regulator 2): ExTRI2; PMID 33721832, 25589425, 26160001
- PTHLH: ExTRI2 (2 up, 0 down); PMID 23662774, 20890122
- DCTN6: ExTRI2; PMID 22374673
- STC1: ExTRI2, NTNU Curated (8 up, 3 down); PMID 19628018, 16109785, 18652825, 17395153, 25740019, 34268656, 35785493, 34820505 and 3 more
- FN1: ExTRI2, GEREDB (17 up, 1 down); PMID 20677223, 20097172, 28974422, 30798323, 23933019, 21843314, 28257048, 12615733 and 10 more
- MMP7: ExTRI2; PMID 28653891
- IL12B: ExTRI2; PMID 28120851
- JMY: ExTRI2 (3 up, 0 down); PMID 21625218, 33128011
- ELF4: ExTRI2 (7 up, 0 down); PMID 27040637, 37141241
- SLC34A1: GEREDB; PMID 17606764
- DNMT3A: ExTRI2 (3 up, 1 down); PMID 25727291, 34343366, 33958724
- IL10: ExTRI2, GEREDB (19 up, 6 down); PMID 15723200, 17504662, 29343683, 33966187, 36527617, 23344526, 27853646, 26830628 and 15 more
- KDM2B: ExTRI2, SIGNOR (3 up, 0 down); PMID 32938217, 27114850
- MEF2A: ExTRI2; PMID 27698266
- APP: ExTRI2 (8 up, 0 down); PMID 35764706, 27829662, 28659580, 25484073, 33612545
- PDE4A: ExTRI2; PMID 22525277
- AFAP1L1: ExTRI2 (2 up, 0 down); PMID 37737201
- PARP1 (poly(ADP-ribose) polymerase 1): ExTRI2; PMID 26084306, 23076497
- ULK1: ExTRI2; PMID 23849170
- SRC: ExTRI2 (4 up, 0 down); PMID 32141187, 23563312, 25682869
- PROK1: ExTRI2; PMID 11528470
- CCR5: ExTRI2 (2 up, 0 down); PMID 22380870, 20880076, 24484593
- PTGES: ExTRI2, TRRUST (6 up, 0 down); PMID 18050215, 20682710, 20042640, 23166763
- DUSP6: ExTRI2; PMID 34711689
- CSNK2B: ExTRI2; PMID 37020036
- SPP1: ExTRI2, GEREDB (4 up, 2 down); PMID 17848618, 19016748, 36675807, 28415624, 35852344, 30463876, 32032472
- GLS2: ExTRI2 (2 up, 0 down); PMID 36512405, 34820369
- ALDOA: ExTRI2, TRRUST, TFactS, SIGNOR, DoRothEA_A (10 up, 0 down); PMID 8955077, 8089148, 19828020, 32530543, 33813748, 19689405, 29641463, 18813785
- HLA-G: ExTRI2 (5 up, 1 down); PMID 23220408, 27577073, 34884849, 18498645, 32997116, 17400064, 36710086
- CCNA2: ExTRI2, GEREDB (3 up, 0 down); PMID 16399861, 19304911, 22075557
- NOS3: ExTRI2, DoRothEA_A (10 up, 2 down); PMID 25796790, 17996129, 28607631, 16552951, 18317408, 25749442, 17268888, 31389921 and 9 more
- OLA1 (Obg like ATPase 1): ExTRI2; PMID 35440019
- FBXO42: ExTRI2; PMID 34336836
- NGF: ExTRI2 (3 up, 0 down); PMID 35088883, 37783915
- CPE: ExTRI2 (3 up, 0 down); PMID 33203807
- TUBB3: ExTRI2, TRRUST, DoRothEA_A (6 up, 0 down); PMID 21176881, 18178340, 23364970, 25244496
- NPTX2: ExTRI2; PMID 33768003
- COL1A1: ExTRI2 (4 up, 5 down); PMID 27521280, 35682354, 29568878, 35034256, 35802383, 19790048, 27607351, 33759275
- ADAM17: ExTRI2, DoRothEA_A (10 up, 0 down); PMID 24871629, 17884817, 22105359, 26175156, 31640947, 23625205, 30617444, 33110240 and 1 more
- DLL3: ExTRI2; PMID 28520516
- GLI2 (GLI family zinc finger 2): ExTRI2 (5 up, 0 down); PMID 35186110, 29891662, 38094393
- GYPA: ExTRI2; PMID 22050843
- MIR31HG: ExTRI2; PMID 28639619
- CDYL: ExTRI2; PMID 37852428
- JMJD6: ExTRI2; PMID 26037477
- HSPA2: ExTRI2 (6 up, 2 down); PMID 26164067, 19335985, 18844219
- ALDH1A1: ExTRI2 (2 up, 0 down); PMID 34766965, 19689405
- KDM7A: SIGNOR (2 up, 0 down); PMID 32938217
- MXD1: ExTRI2 (4 up, 0 down); PMID 23459071, 28543796
- EIF3I: ExTRI2; PMID 25147179
- TH: ExTRI2, TFactS (6 up, 0 down); PMID 18708172, 25807177, 18465225, 30536670, 20043814, 17215402, 12011461, 19536501 and 1 more
- MIR429: ExTRI2 (3 up, 0 down); PMID 26954587, 37296866, 25550463
- BTN3A1: ExTRI2; PMID 36418890
- MIR212: ExTRI2 (2 up, 0 down); PMID 30867721
- CD9: ExTRI2 (2 up, 0 down); PMID 36335655, 29341321
- MKI67: ExTRI2 (2 up, 0 down); PMID 33015064, 35560016
- PRDX4 (peroxiredoxin 4): ExTRI2; PMID 26456799
- WWP2: ExTRI2 (2 up, 0 down); PMID 28105105
- L1CAM: ExTRI2 (5 up, 0 down); PMID 21860410, 37221224, 33452464, 28504692, 23129632
- PPP3CA: ExTRI2 (2 up, 0 down); PMID 20237132, 18202125, 12939282, 33142239
- S100A9: ExTRI2, Pavlidis2021 (6 up, 0 down); PMID 22505354, 36041055, 21946855, 37723445
- FABP4: ExTRI2 (3 up, 0 down); PMID 26070408, 28382782, 32896039, 25305177
- MDK: ExTRI2, TFactS, GEREDB (2 up, 0 down); PMID 15197188, 32847073, 22841548
- BCLAF1: ExTRI2 (2 up, 0 down); PMID 32029898, 30367150
- PFN1: ExTRI2; PMID 30402867
- ALKBH5: ExTRI2 (3 up, 0 down); PMID 37689242, 37149664, 21264265, 27001847
- CCND1: ExTRI2, TRRUST, GEREDB, NTNU Curated, DoRothEA_A (15 up, 14 down); PMID 20179204, 20360945, 15991006, 23455892, 29807229, 28822229, 27938946, 23300831 and 21 more

Regulator: HIF1A (hypoxia inducible factor 1 subunit alpha)
